Drug: Acitretin (USP/INN)
KEGG drug D02754
Also called: Soriatane (TN)

Properties:
Formula: C21H26O3
Exact mass: 326.1882
Mol weight: 326.43

Efficacy:
Antipsoriatic, Retinoic acid receptor agonist

Diseases:
Psoriasis

Targets:
NR1B (RAR)
NR2B (RXR)

Pathways of the targets:
Th17 cell differentiation (hsa04659)

Class:
Vitamin and mineral
DG01604  Retinol derivative

Classification:
Anatomical Therapeutic Chemical (ATC) classification > D DERMATOLOGICALS > D05 ANTIPSORIATICS > D05B ANTIPSORIATICS FOR SYSTEMIC USE > D05BB Retinoids for treatment of psoriasis > D05BB02 Acitretin
USP drug classification > Dermatological Agents > Acne and Rosacea Agents > Retinoids > Acitretin
Drug groups > Vitamin and mineral > DG01604  Retinol derivative
Target-based classification of drugs > Nuclear receptors > Thyroid hormone like receptors > Retinoic acid receptor (RAR) > NR1B (RAR)
Target-based classification of drugs > Nuclear receptors > Hepatocyte nuclear factor 4 like receptors > Retinoid X receptor (RXR) > NR2B (RXR)

Comment:
Vitamin A derivative
ATC code: D05BB02
Product: D02754<US>

Cross-references:
CAS: 55079-83-9
PubChem: 17396912
LigandBox: D02754
NIKKAJI: J23.289K
